Metabolic rewiring and redox adaptation induced by BRAFi during melanoma progression
Adaptive redox homeostasis in cutaneous melanoma. Liaisan R. Arslanbaeva, et al. Redox Biol. 2020 Oct;37:101753. PMC7578258, Fig. 2

Metabolic rewiring and redox adaptation induced by BRAFi during melanoma progression. (A) Short term treatment with BRAF inhibitors such as vemurafenib induces the selection of pre-existing resistant subpopulation in heterogenous melanoma with overexpressed JARID1B demethylase and upregulated OXPHOS. Intrinsic short-term resistance helps melanoma cells to survive during the first BRAFi treatment and provides the time to establish an acquired long-term resistance. (B) Long-term BRAFi-resistant melanoma cells display high dependence on OXPHOS, which is controlled by MITF and PGC1α []. It was also proposed that BRAFi-resistant cells show an increase of lncRNA SAMMSON that in cooperation with mitochondrial protein p32 increases ROS level by upregulating a mitochondrial respiration phenotype []. Interestingly, deleterious effect of ROS could be a promising target in melanoma drug-resistant cells, as it was demonstrated by HDAC inhibitors treatments and consequent increasing of ROS level and cell death []. (C) Metabolic adaptation to BRAFi and consequently antioxidant protection is important to support cell survival of drug-resistant melanoma cells. Aberrantly activated transcription factors NRF2 upregulates PPP to produce NADPH and GSH. Activated transcription factor SREBP1 may elevate DNFA to promote lipid peroxidation []. Overexpressed enzymes of serine biosynthesis and 1-CM are important for melanoma BRAFi-resistant cells to supply redox equivalents to combat oxidative stress []. BRAFi, the v-raf murine sarcoma oncogene homolog B inhibitor; OXPHOS, oxidative phsophorilation; MITF, microphtalmia-associated transcription factor; PGC1α, peroxisome proliferator-activated receptor gamma coactivator 1-alpha; lncRNA SAMMSON, long non-coding RNA SAMMSON; HDACi, histone deacetylase inhibitor; ROS, reactive oxygen species; NRF2, nuclear factor erythroid 2-related factor 2; SREBP-1, sterol regulatory element-binding protein 1; PPP, pentose phosphate pathway; NADPH, reduced form of nicotinamide adenine dinucleotide phosphate; GSH, reduced gluthatione; 1-CM, one carbon metabolism; DNFA, de novo fatty acid biosynthesis.

Automatic matches of the figure's words to Homo sapiens gene names (unchecked): BRAF, MITF, SAMMSON
